Text mining of the figure suggests these Homo sapiens genes: PDK1, PDPK1, IRF6, EPHB2, MAPK1, MAPK3, RPS6KA1, RPS6KA2, RPS6KA3, RPS6KA4, RPS6KA5, RPS6KA6, MAP2K7, MAP2K1, MAP2K2, FOS, FOSB, JUN, JUNB, JUND, AHR

Caption: A new synergistic model of AhR up-regulated by PUN against inflammation and infection in inflammatory macrophages. The activation of p90RSK served as a critical checkpoint for AhR upregulation by PUN and LPS, which induced AhR upregulation by activating MEK/ERK and PDK1 pathways that ultimately targeted c-fos. The partial activation of p90RSK by LPS-activated MEK-ERK signaling pathway was the basis for its full activation. PUN promoted the full activation of p90RSK through PDK1 pathway, and then synergistically enhanced c-fos mediated AhR expression with LPS. Furthermore, AhR up-regulated by PUN could inhibit macrophage inflammation and promote its bactericidal activity
Paper: Punicalagin as a novel selective aryl hydrocarbon receptor (AhR) modulator upregulates AhR expression through the PDK1/p90RSK/AP-1 pathway to promote the anti-inflammatory response and bactericidal activity of macrophages. Weihong Dai, et al. Cell Commun Signal. 2024;22(NA). PMC11448010, F8
Pathway figure: New synergistic model of AhR up-regulated by PUN against inflammation and infection in inflammatory macrophages
